Text mining of the figure suggests these Homo sapiens genes: EDA, CAPZA1, APC, CTNNB1, TEF, CDK1, SCRIB, NF2, CRB3, CRB2, CCNH, MST1, MAP4K4, SAV1, LATS2, MOB1A, MOB1B, YAP1, CCNA1, CCNB2, CCNB3, CEND1, CCND2, TEAD1, CDC25A, CDC25B, CDC25C, CDKN1B, CDKN2B, CDKN2C, RP6, CDKN2D, PLK1, CDC20, AURKB, UBE2C, COX7C, FAM50A

Paper: PMC5313049
Pathway figure: Genome evolution in the allotetraploid frog Xenopus laevis
